Magainin 1
KEGG compound C15931

[Properties]
  Sequence: Gly Ile Gly Lys Phe Leu His Ser Ala Gly Lys Phe Gly Lys Ala Phe Val Gly Glu Ile Met Lys Ser
  Type: Peptide
  Organism: Xenopus laevis [UP:MAGA_XENLA]

[Cross-references]
  CAS: 108433-99-4
  PubChem: 47205249
  ChEBI: 80186
  NIKKAJI: J352.856A
